Immune evasion promoted by Tregs and MDSCs via immune checkpoints and inhibitory cytokines This figure illustrates how Tregs and MDSCs promote immune evasion by inhibiting effector T cell activity through multiple pathways in the TME
Mechanisms of drug resistance in hepatocellular carcinoma. Yongchun Zou, et al. Biol Proced Online. 2025;27(NA). PMC12117952, F1

Mechanisms of immune evasion promoted by Tregs and MDSCs via immune checkpoints and inhibitory cytokines This figure illustrates how Tregs and MDSCs promote immune evasion by inhibiting effector T cell activity through multiple pathways in the TME. Tregs interact with antigen-presenting cells via CTLA-4 and secrete IL-10 and TGF-β to suppress effector T cells. MDSCs further inhibit effector T cells through the PD-1/PD-L1 pathway, enhancing tumor immune evasion. The function of NK cells is also suppressed, reducing the clearance of tumor cells

Possible Homo sapiens genes, matched automatically to the figure's text: CD86, CD80, IL10, TGFB1, TGFB2, TGFB3, CTLA4, PDCD1, RPL17, CD274, TXNDC12
